Reaction: H2O + 2,3-Dimethoxy-5-methyl-1,4-benzoquinone + 6-Benzylaminopurine riboside monophosphate <-> AMP + Benzaldehyde + Reduced acceptor (SABIO-RK)
MetaNetX Reaction: MNXR132841

Zea mays: cytokinin dehydrogenase (EC 1.5.99.12), CKX1 (Q9T0N8). Source: Catalytic reaction of cytokinin dehydrogenase: preference fro quinones as electron acceptors (PMID 14965342).
  2,3-Dimethoxy-5-methyl-1,4-benzoquinone + 6-Benzylaminopurine riboside monophosphate + H2O => Reduced acceptor + Benzaldehyde + AMP; rate law Ternary Complex Mechanism; recombinant; pH 6.5, 37 °C; concentration(6-Benzylaminopurine riboside monophosphate) 0.00015 M, concentration(unknown compound) 4.5e-09 to 7.3e-07 M, concentration(2,3-Dimethoxy-5-methyl-1,4-benzoquinone) 0.0005 M, kcat 0.1 s^-1